Proposed mechanisms for the potential chemopreventive effect of metformin
Chemoprevention in Skin Cancer: What Advice?. Ariadna Ortiz-Brugués, et al. Cancers (Basel). 2026 Feb;18(3). PMC12896719, F16

Proposed mechanisms for the potential chemopreventive effect of metformin. Through the activation of the AMPK pathway and subsequent inhibition of mTOR, metformin would modulate cell proliferation and growth. Through the metabolic improvement, it would lead to a decrease in the associated pro-inflammatory state
